Pathway figure: PHEX, DMP1, matrix extracellular phosphoglycoprotein (MEPE), and ASARM peptides are proposed to dynamically regulate FGF23 expression in bone
Paper: ASARM peptides: PHEX-dependent and -independent regulation of serum phosphate. Valentin David, et al. Am J Physiol Renal Physiol. 2011 Mar;300(3):F783-F791. PMC3064126, F6
Candidate Homo sapiens genes, from OCR of the figure and alias matching: FGF23, PHEX, DMP1, VIT

Caption: PHEX, DMP1, matrix extracellular phosphoglycoprotein (MEPE), and ASARM peptides are proposed to dynamically regulate FGF23 expression in bone. An indirect pathway (A) predominates in normal physiology and a component direct pathophysiological pathway (B) predominates in familial and tumor forms of rickets/osteomalacia with hypophosphatemia [HYP, autosomal recessive hypophosphatemic rickets (ARHR), ADHR, and tumor-induced osteomalacia for example]. A: indirect ASARM pathway: 1) PHEX (a Zn metalloendopeptidase) is proposed to interact with DMP1 by binding to the DMP1-ASARM motif located at the COOH-terminal region of DMP1 (see also ). The PHEX-DMP1 binding initiates a signaling pathway that reduces FGF23 expression. Note that in support of this, in XLH and ARHR, mutations in “PHEX or DMP1” result in hypophosphatemia through increased FGF23 expression and stability (overlapping pathophysiologies) (, , ). Also, PHEX binds with high affinity and specificity to ASARM peptides or ASARM protein motifs (MEPE, DMP1, and osteopontin derived) and MEPE protein (, , , ). PHEX cleaves ASARM peptides, the only known physiological substrate for PHEX (, , , , ). Also, SIBLINGs (like DMP1) activate PHEX-related Zn matrix metalloproteinases via their binding interactions (, ). DMP1 for example binds and activates a PHEX-related Zn matrix metalloproteinase 9 (MMP9) (). Finally, the in vitro addition of recombinant DMP1 to UMR-106 cells causes a dose-dependent decrease in FGF23 expression (mRNA and protein) (). ASARM peptides are proposed to competitively displace the DMP1-PHEX complex in “normal mice” by forming a high-affinity/specificity PHEX-ASARM complex (, ) that is slowly hydrolyzed (low Kcat/Km) by PHEX (, , ). 2) This causes an upregulation of FGF23. 3) Increased FGF23 expression leads to reduced 1,25 vitamin D3, reduced NPT2a expression, and hypophosphatemia. The competitive displacement of DMP1 by ASARM peptides provides an additional “bone” fine tuning of FGF23 and renal phosphate mineral homeostasis. B: direct pathophysiological ASARM pathway that is independent of FGF23, PHEX, and DMP1 is proposed to occur in familial HYP, ARHR, and ADHR. For example, in XLH and ARHR, expression of MEPE and several bone proteases including cathepsins, ECEL1/DINE, and NEP are markedly increased (37–39, 48, 55) resulting in excess ASARM peptide production and inhibition of mineralization (, , , , ). In these diseases, specific cleavage of MEPE and/or other bone SIBLING proteins (DSPP, OPN, DMP1, etc.) generates an excess of free protease-resistant ASARM peptides (, ). ASARM peptides are acidic, highly charged, with low Pis and are extraordinarily resistant to a wide range of proteases and have physicochemical similarities to bisphosphonates, phosphonoformic acid (PFA), and phosphonoacetic acid (PAA). Also, they share biological properties in vivo and in vitro with bisphosphonates, PFA, and PAA in that they all inhibit mineralization and interfere with renal phosphate handling and vitamin D metabolism (, , –, –, , , , , ). Much work remains to be done to confirm the proposed speculative model presented in the above scheme.
